Pathway figure: Illustrates Various Molecular Mechanisms Facilitating the Formation and Survival of DTPs under Targeted Therapy and Immunotherapy
Paper: Drug-induced tolerant persisters in tumor: mechanism, vulnerability and perspective implication for clinical treatment. Shujie Liu, et al. Mol Cancer. 2025;24(NA). PMC12102949, F2
Automatic matches of the figure's words to Homo sapiens gene names (unchecked): SETDB1, EZH2, OGT, KDM6A, FTO, APOB, APOBEC3B, POLE, SOX2, ASCL1, MED1, BRD4, FOXM1, ARID1A, SMARCA4, SMARCC1, FGF2, GRB2, MTOR, CTNNB1, NPC1L1, GPX4, CHAT

Caption: Illustrates Various Molecular Mechanisms Facilitating the Formation and Survival of DTPs under Targeted Therapy and Immunotherapy. A Genomic Abnormality (top left): Drug-induced epigenetic plasticity and DNA instability contribute to alterations in chromatin status within DTPs, thereby promoting the generation of and subsequent tumor recurrence. In detail, epigenetic plasticity includes histone modifications, DNA methylation and RNA epigenetics, while DNA instability includes polymerase, LINE- 1 and APOBEC3. B Transcriptional Regulation (top right): DTPs upregulate various TFs and TCs, as well as initiate chromatin remodeling via SWI/SNF complexes, triggering unique transcriptome shift and leading to a phenotypic transition to DTP. C Metabolic Remodeling (bottom right): To endure harsh environments created by drug toxicity conditions, DTPs rely on metabolic reprogramming, particularly enhanced mitochondrial oxidative respiration, intracellular antioxidant pathways and ACh metabolism. The core components of mitochondrial oxidative respiration are FAM and OXPHOS, which generate substantial energy reserves essential for sustaining DTP viability. DTPs overexpress and activate NRF2, ALDH and GPX4, which endow them with robust antioxidant stress resistance to safeguard against oxidative stress. D Signaling Pathway Activation (bottom left): Drugs initiate the activation of survival signaling pathways (PI3 K/AKT/mTOR, RTK/RAS, ER stress) as well as developmental signaling pathways (FGF, Notch, WNT/β-catenin) within DTPs, ultimately enhancing their survival. Image made with BioRender.com
